glycerol-3-phosphate shuttle

Organism: Homo sapiens
Source: HumanCyc (Pathway Commons 12) PWY-6118

The rates of oxidation and reduction of NAD and NADH must be balanced for the continuation of both catabolism and anabolism. NADH, produced in the cytosol during glycolysis, needs to be oxidized to NAD+. The net NADH oxidation process in the cell occurs primarily via mitochondrial respiration. However, NADH cannot traverse the inner mitochondrial membrane (PMID 16661409). Therefore, cytosolic reducing equivalents must be transferred to the mitochondria through metabolite shuttles that operate between the two compartments. One such shuttle is the glycerol-3-phosphate shuttle (G3P shuttle). This shuttle involves the combined actions of a cplx-7723 (EC 1.1.1.8) and a FAD-dependent cplx-7724 (EC 1.1.5.3). The cytosolic enzyme consumes NADH during the conversion of dihydroxyacetone phosphate to sn-glycerol-3-phosphate, which can pass through the permeable mitochondrial outer membrane. sn-glycerol-3-phosphate is then reoxidized to dihydroxyacetone phosphate at the outer surface of the inner mitochondrial membrane by the mitochondrial FAD-dependent enzyme, which donates the electrons to the mitochondrial quinone pool. The dihydroxyacetone phosphate is subsequently channeled back to the cytosol. The shuttle operates in yeast (PMID 9171333, 9559543), animals and plants (PMID 16415206).
References, PMID: 9171333, 9559543

Steps in order:

1. sn-glycerol-3-phosphate + NAD+ ↔ dihydroxyacetone phosphate + NADH + H+
Equation: NADH + H+ + dihydroxyacetone phosphate <=> sn-glycerol-3-phosphate + NAD+
Location: cytosol
Enzyme or catalyst: GPD-C (GPD1) | GPD-C (EC 1.1.1.8)
Where:
  GPD-C = complex of 2 GPD-C (GPD1)
References, PMID: 7772607, 16460752, 3943520
Leads to: step 2

2. sn-glycerol-3-phosphate + an electron-transfer-related quinone → dihydroxyacetone phosphate + an electron-transfer-related quinol
Equation: an electron-transfer-related quinone + sn-glycerol-3-phosphate [cytosol] → dihydroxyacetone phosphate [cytosol] + an electron-transfer-related quinol
Enzyme or catalyst: glycerol 3 phosphate dehydrogenase mitochondrial precursor | mGPDH with cofactor FAD; activated by Ca2+ (EC 1.1.5.3)
Where:
  an electron-transfer-related quinone: any of ubiquinones, plastoquinone, ubiquinone-8, phylloquinone
  an electron-transfer-related quinol: any of 3-demethylubiquinol-10, ubiquinol-10, plastoquinol, ubiquinol, ubiquinol-8
  mGPDH = complex of GPD-M (GPD2)
References, PMID: 10954707, 8549872
Leads to: step 1

Genes (3): GPD1, GPD2, glycerol 3 phosphate dehydrogenase mitochondrial precursor